ABL2
Organism: Homo sapiens
Modification: phosphorylation
Protein name: Tyrosine-protein kinase ABL2

Substrates and sites (the sources may list a subunit or partner of the modifying enzyme):
1. ABL2: Tyr261 [PhosphoSite, SIGNOR, phosphoELM; PMID 15735735]; Tyr439 [PhosphoSite, SIGNOR, phosphoELM; PMID 15735735]
2. ARHGAP35: Tyr1105 [REACH, Sparser, dbPTM; PMID 25136583, 15592455, 17389395, 18083107, 18829532, 19534553, 19690332]
3. CAT: Tyr231 [HPRD, KEA, PhosphoSite, SIGNOR, phosphoELM; PMID 12777400, 12950161]; Tyr386 [HPRD, KEA, PhosphoSite, SIGNOR, phosphoELM; PMID 12777400, 12950161]
4. CEBPB: Tyr78 [PhosphoSite, SIGNOR; PMID 19563810]
5. CRK: Tyr221 [HPRD, KEA, PhosphoSite, SIGNOR, phosphoELM; PMID 11956190, 12198159, 17016520, 20068231, 8875975, 9480911, 9642287, 8194526, 15886098]
6. GPX1: Tyr98 [HPRD, KEA, PhosphoNetworks, PhosphoSite, SIGNOR; PMID 12893824]
7. HRAS: Tyr137 [PhosphoSite]
8. IRF3: Tyr292 [PhosphoSite, SIGNOR; PMID 30842273]
9. ITGB1: Tyr783 [PhosphoSite]
10. LGALS3: Tyr79 [PhosphoSite, SIGNOR; PMID 20150913]; Tyr118 [PhosphoSite, SIGNOR; PMID 20150913]
11. MAPT: Tyr197 [PhosphoSite]; Tyr310 [PhosphoSite]; Tyr394 [PhosphoSite]; Tyr532 [PhosphoSite]; Tyr645 [PhosphoSite]; Tyr729 [HPRD, PhosphoSite]
12. NFKBIB: Tyr161 [KEA; PMID 16286457]
13. PDGFRB: Tyr686 [PhosphoSite, SIGNOR; PMID 19275932]
14. PSMA7: Tyr153 [PhosphoSite, SIGNOR, dbPTM; PMID 16678104]
15. RIN1: Tyr36 [KEA, Sparser, dbPTM; PMID 16497976, 17570479, 32152405, 15886098, 15951569, 18083107, 19534553]
16. SIVA1: Tyr34 [KEA, PhosphoNetworks, PhosphoSite, SIGNOR, dbPTM, phosphoELM; PMID 11278261]
17. WWTR1: Tyr321 [PhosphoSite]